Vicriviroc Malate
Type: chemical
Organism: Homo sapiens
Identifier: CID:10218922

Targets:
Vicriviroc Malate (chemical) down-regulates CCR5 by chemical inhibition. Other